Blood clotting cascade
Organism: Mus musculus. WikiPathways WP460.
This pathway was inferred from Homo sapiens pathway WP272(r30179)] with a 86% conversion rate.
Classified as: coagulation cascade pathway

Coagulation is a complex process by which blood forms clots. It is an important part of hemostasis (the cessation of blood loss from a damaged vessel), wherein a damaged blood vessel wall is covered by a platelet and fibrin-containing clot to stop bleeding and begin repair of the damaged vessel. Disorders of coagulation can lead to an increased risk of bleeding (hemorrhage) or clotting (thrombosis).

Source: Wikipedia

Steps of the pathway (the order is not curated; it follows the arrows of the diagram):
1. F12 -> Factor XIIa
2. Vwf -> (F8a, F8)
3. (F8a, F8) -> Factor VIIIa
4. F11 -> Factor XIa (promoted by Factor XIIa)
5. F5 -> Factor Va
6. Factor Va -> Prothrombinase Complex
7. F9 -> Factor IXa (promoted by Factor XIa)
8. F10 -> Factor Xa (promoted by Factor IXa, Factor VIIa, Factor VIIIa)
9. Factor Xa -> Prothrombinase Complex
10. Tissue Injury -> Tissue Factor
11. F13b -> Factor XIIIa
12. Factor XIIIa -> Fibrin Polymer
13. Fibrin Polymer -> Fibrin
14. Fibrin -> Fibrin Split Products (promoted by Plasmin)
15. F7 -> Factor VIIa (promoted by Tissue Factor)
16. F2 -> Thrombin (promoted by Prothrombinase Complex)
17. (Fgg, Fgb, Fga) -> Fibrin Monomer (promoted by Thrombin)
18. Fibrin Monomer -> Fibrin Polymer
19. Plau -> Plg
20. Plg -> Plasmin
21. Serpinf2 -> Plasmin
22. (Serpinb2, Serpine1) -> Plat
23. Plat -> Plg

Gene products (20): F10, F2, F12, Fgg, Plg, F9, F8a, Plau, Fgb, Vwf, F5, F13b, F11, Serpinf2, Plat, Serpinb2, Serpine1, F8, F7, Fga

Small molecules: Fibrin

Diagram labels: Intrinsic Pathway; Extrinsic Pathway; Thrombolysis
References:
- Luchtman-Jones L et al. (1995) The current status of coagulation. Ann Med. PMID 7741998